GK-AS1 (Homo sapiens): relations recorded in Comparative Toxicogenomics Database
Pathway Commons computed the links between genes from records about chemicals. Many just mean that two genes share a chemical or a treatment in the cited papers.

GK-AS1 controls expression of GK [PMID 33656867].
GK-AS1 is affected by hydroxyl [PMID 33656867]; ozone [PMID 33656867].